# Arylsulfatase E (gene ARSE, UniProt P51690, HMDBP00324); also called ASE

Organism: Homo sapiens
EC: 3.1.6.1
Location: Golgi apparatus; Golgi stack
General function: Involved in catalytic activity
Specific function: May be essential for the correct composition of cartilage and bone matrix during development. Has no activity toward steroid sulfates
Domains: Sulfatase (PF00884)

## Associated metabolites
Calcium; 3-O-Sulfogalactosylceramide (d18:1/24:0); Estrone; Estrone sulfate; Sulfate; Water; Galactosylceramide (d18:1/16:0); Galactosylceramide (d18:1/18:0); Galactosylceramide (d18:1/20:0); Galactosylceramide (d18:1/22:0); Galactosylceramide (d18:1/24:1(15Z)); Galactosylceramide (d18:1/26:1(17Z)); Galactosylceramide (d18:1/18:1(9Z))

## Gene Ontology
Function: sulfuric ester hydrolase activity; hydrolase activity; catalytic activity; hydrolase activity, acting on ester bonds
Process: metabolic process

## References
PMID 19159218, PMID 7720070, PMID 9497243, PMID 9409863, PMID 12567415